GATA3: pathway-derived functional interactions
Reactome functional interaction network. Organism: Homo sapiens.

- GATA3 acts on [expression control] CD55, EDN1, EIF2B5, GSE1, HES1, KRT18, KRT19, ZMYND8.
- GATA3 acts on and is inhibited (-) by [activation, inhibition, shared input] HDAC1.
- GATA3 acts on and is inhibited (-) by [activation, inhibition] HOXA6, NR3C1.
- GATA3 is acted on by [activation] CCNH, CDK7, MNAT1.
- GATA3 is acted on by [expression control, same complex, shared input] EP300, TBP.
- GATA3 is acted on by [expression control, same complex] TCF12.
- GATA3 is acted on by [expression control] BATF, BCL11A, BCLAF1, CHD2, CTBP2, EBF1, IRF4, MEF2A, MEF2C, NFKB1, PAX5, POU2F2, RAD21, SP1, SPI1, SRF, STAT3, SUZ12.
- GATA3 is functionally linked, without direction, to [same complex, same reaction, shared input] ESR1, FOS, JUN, PAX2.
- GATA3 is functionally linked, without direction, to [same complex, shared input] ATF2, CARM1, CBFB, CITED1, DDX5, FOXA1, GTF2A1, GTF2A2, H3-3A, H3C1, H3C15, H4C1, KAT2B, KAT5, NCOA1, NCOA3, NRIP1, PGR, POU2F1, PRMT1, RUNX1, SMAD3, SMAD4, TLE3, ZFPM1, ZFPM2.
- GATA3 is functionally linked, without direction, to [same complex] LDB1, LMO1, LMO2, MYB, TAL1, TCF3, USP21.
- GATA3 is functionally linked, without direction, to [same reaction] EMX2, HOXB4, JUNB, MAF, MAPK3, NFATC2, NOTCH1, PAX8, RBPJ.
- GATA3 is functionally linked, without direction, to [shared input] YY1.